AQP11/AQP12
Organism: Homo sapiens
Source: UniProt family, subfamily

Members (3):
1. AQP11, AQP12A, AQP12B